PNP (Homo sapiens): relations recorded in Comparative Toxicogenomics Database (part 3 of 4)
This database curates links between chemicals and genes. Its gene-to-gene pairs are inferred by rule, often only because both genes are linked to the same chemical, so the cited papers may not show a direct effect.

PNP changes the state of MTURN [PMID 12928150, 19248796, 32406909]; MTX2 [PMID 12928150, 19248796, 32406909]; MXD1 [PMID 12928150, 19248796, 32406909]; MXI1 [PMID 12928150, 19248796, 32406909]; MYCBP2 [PMID 12928150, 19248796, 32406909]; MYCT1 [PMID 12928150, 19248796, 32406909]; MYH10 [PMID 12928150, 19248796, 32406909]; MYH14 [PMID 12928150, 19248796, 32406909]; MYH3 [PMID 12928150, 19248796, 32406909]; MYL12A [PMID 12928150, 19248796, 32406909]; MYL6 [PMID 12928150, 19248796, 32406909]; MYL6B [PMID 12928150, 19248796, 32406909]; MYO10 [PMID 12928150, 19248796, 32406909]; MYO1E [PMID 12928150, 19248796, 32406909]; MYO5A [PMID 12928150, 19248796, 32406909]; MYO5C [PMID 12928150, 19248796, 32406909]; MYO9A [PMID 12928150, 19248796, 32406909]; MYO9B [PMID 12928150, 19248796, 32406909]; MYOF [PMID 12928150, 19248796, 32406909]; MYORG [PMID 12928150, 19248796, 32406909]; N4BP1 [PMID 12928150, 19248796, 32406909]; NAA10 [PMID 12928150, 19248796, 32406909]; NAA20 [PMID 12928150, 19248796, 32406909]; NAA25 [PMID 12928150, 19248796, 32406909]; NACA [PMID 12928150, 19248796, 32406909].
PNP changes the state of NANS [PMID 12928150, 19248796, 32406909]; NAP1L1 [PMID 12928150, 19248796, 32406909]; NARS1 [PMID 12928150, 19248796, 32406909]; NAV2 [PMID 12928150, 19248796, 32406909]; NAXE [PMID 12928150, 19248796, 32406909]; NBAS [PMID 12928150, 19248796, 32406909]; NBEAL1 [PMID 12928150, 19248796, 32406909]; NBPF1 [PMID 12928150, 19248796, 32406909]; NBR1 [PMID 12928150, 19248796, 32406909]; NCAPD2 [PMID 12928150, 19248796, 32406909]; NCAPD3 [PMID 12928150, 19248796, 32406909]; NCAPG2 [PMID 12928150, 19248796, 32406909]; NCEH1 [PMID 12928150, 19248796, 32406909]; NCKAP1 [PMID 12928150, 19248796, 32406909]; NCOA2 [PMID 12928150, 19248796, 32406909]; NCOA3 [PMID 12928150, 19248796, 32406909]; NCOA4 [PMID 12928150, 19248796, 32406909]; NCOA5 [PMID 12928150, 19248796, 32406909]; NCOA6 [PMID 12928150, 19248796, 32406909]; NCOR2 [PMID 12928150, 19248796, 32406909]; NDUFA1 [PMID 12928150, 19248796, 32406909]; NDUFA10 [PMID 12928150, 19248796, 32406909]; NDUFA11 [PMID 12928150, 19248796, 32406909]; NDUFA12 [PMID 12928150, 19248796, 32406909]; NDUFA13 [PMID 12928150, 19248796, 32406909].
PNP changes the state of NDUFA2 [PMID 12928150, 19248796, 32406909]; NDUFA3 [PMID 12928150, 19248796, 32406909]; NDUFA4 [PMID 12928150, 19248796, 32406909]; NDUFA6 [PMID 12928150, 19248796, 32406909]; NDUFA8 [PMID 12928150, 19248796, 32406909]; NDUFA9 [PMID 12928150, 19248796, 32406909]; NDUFAB1 [PMID 12928150, 19248796, 32406909]; NDUFAF2 [PMID 12928150, 19248796, 32406909]; NDUFAF4 [PMID 12928150, 19248796, 32406909]; NDUFAF8 [PMID 12928150, 19248796, 32406909]; NDUFB1 [PMID 12928150, 19248796, 32406909]; NDUFB10 [PMID 12928150, 19248796, 32406909]; NDUFB11 [PMID 12928150, 19248796, 32406909]; NDUFB2 [PMID 12928150, 19248796, 32406909]; NDUFB3 [PMID 12928150, 19248796, 32406909]; NDUFB4 [PMID 12928150, 19248796, 32406909]; NDUFB5 [PMID 12928150, 19248796, 32406909]; NDUFB7 [PMID 12928150, 19248796, 32406909]; NDUFB8 [PMID 12928150, 19248796, 32406909]; NDUFB9 [PMID 12928150, 19248796, 32406909]; NDUFS1 [PMID 12928150, 19248796, 32406909]; NDUFS4 [PMID 12928150, 19248796, 32406909]; NDUFS5 [PMID 12928150, 19248796, 32406909]; NDUFS6 [PMID 12928150, 19248796, 32406909]; NDUFS7 [PMID 12928150, 19248796, 32406909].
PNP changes the state of NDUFV2 [PMID 12928150, 19248796, 32406909]; NECAP2 [PMID 12928150, 19248796, 32406909]; NEDD4 [PMID 12928150, 19248796, 32406909]; NEDD4L [PMID 12928150, 19248796, 32406909]; NEDD8 [PMID 12928150, 19248796, 32406909]; NEK7 [PMID 12928150, 19248796, 32406909]; NEMP1 [PMID 12928150, 19248796, 32406909]; NENF [PMID 12928150, 19248796, 32406909]; NES [PMID 12928150, 19248796, 32406909]; NEURL1 [PMID 12928150, 19248796, 32406909]; NEURL1B [PMID 12928150, 19248796, 32406909]; NF1 [PMID 12928150, 19248796, 32406909]; NFATC2 [PMID 12928150, 19248796, 32406909]; NFE2L2 [PMID 12928150, 18550526, 19248796]; NFKB1 [PMID 12928150, 18418899, 19248796]; NFKBIZ [PMID 12928150, 19248796, 32406909]; NFU1 [PMID 12928150, 19248796, 32406909]; NFYB [PMID 12928150, 19248796, 32406909]; NGDN [PMID 12928150, 19248796, 32406909]; NHLRC2 [PMID 12928150, 19248796, 32406909]; NHP2 [PMID 12928150, 19248796, 32406909]; NICOL1 [PMID 12928150, 19248796, 32406909]; NIFK [PMID 12928150, 19248796, 32406909]; NIP7 [PMID 12928150, 19248796, 32406909]; NIPAL3 [PMID 12928150, 19248796, 32406909].
PNP changes the state of NIPSNAP1 [PMID 12928150, 19248796, 32406909]; NIT2 [PMID 12928150, 19248796, 32406909]; NKAP [PMID 12928150, 19248796, 32406909]; NME2 [PMID 12928150, 19248796, 32406909]; NMNAT2 [PMID 12928150, 19248796, 32406909]; NMRAL2P [PMID 12928150, 19248796, 32406909]; NMU [PMID 12928150, 19248796, 32406909]; NOD1 [PMID 12928150, 19248796, 32406909]; NOP10 [PMID 12928150, 19248796, 32406909]; NOPCHAP1 [PMID 12928150, 19248796, 32406909]; NOTCH1 [PMID 12928150, 19248796, 32406909]; NOTCH2 [PMID 12928150, 19248796, 32406909]; NPAS3 [PMID 12928150, 19248796, 32406909]; NPC2 [PMID 12928150, 19248796, 32406909]; NPEPPS [PMID 12928150, 19248796, 32406909]; NPM3 [PMID 12928150, 19248796, 32406909]; NQO1 [PMID 12928150, 19248796, 32406909]; NR1D1 [PMID 12928150, 19248796, 32406909]; NR1D2 [PMID 12928150, 19248796, 32406909]; NR2C2 [PMID 12928150, 19248796, 32406909]; NR3C1 [PMID 2298732, 12928150, 19248796, 32406909]; NRBF2 [PMID 12928150, 19248796, 32406909]; NRIP1 [PMID 12928150, 19248796, 32406909]; NSD1 [PMID 12928150, 19248796, 32406909]; NSD2 [PMID 12928150, 19248796, 32406909].
PNP changes the state of NSF [PMID 12928150, 19248796, 32406909]; NSMAF [PMID 12928150, 19248796, 32406909]; NSMCE1 [PMID 12928150, 19248796, 32406909]; NSMCE2 [PMID 12928150, 19248796, 32406909]; NSMCE4A [PMID 12928150, 19248796, 32406909]; NT5C3A [PMID 12928150, 19248796, 32406909]; NT5C3B [PMID 12928150, 19248796, 32406909]; NT5E [PMID 12928150, 19248796, 32406909]; NTN4 [PMID 12928150, 19248796, 32406909]; NTPCR [PMID 12928150, 19248796, 32406909]; NUCKS1 [PMID 12928150, 19248796, 32406909]; NUDT1 [PMID 12928150, 19248796, 32406909]; NUDT11 [PMID 12928150, 19248796, 32406909]; NUDT21 [PMID 12928150, 19248796, 32406909]; NUDT22 [PMID 12928150, 19248796, 32406909]; NUDT5 [PMID 12928150, 19248796, 32406909]; NUF2 [PMID 12928150, 19248796, 32406909]; NUMB [PMID 12928150, 19248796, 32406909]; NUP133 [PMID 12928150, 19248796, 32406909]; NUP155 [PMID 12928150, 19248796, 32406909]; NUP160 [PMID 12928150, 19248796, 32406909]; NUP188 [PMID 12928150, 19248796, 32406909]; NUP205 [PMID 12928150, 19248796, 32406909]; NUP37 [PMID 12928150, 19248796, 32406909]; NUP54 [PMID 12928150, 19248796, 32406909].
PNP changes the state of NUP58 [PMID 12928150, 19248796, 32406909]; NUP93 [PMID 12928150, 19248796, 32406909]; NUP98 [PMID 12928150, 19248796, 32406909]; NUPR1 [PMID 12928150, 19248796, 32406909]; OAS1 [PMID 12928150, 19248796, 32406909]; OAS3 [PMID 12928150, 19248796, 32406909]; OAZ1 [PMID 12928150, 19248796, 32406909]; OAZ2 [PMID 12928150, 19248796, 32406909]; OBSCN [PMID 12928150, 19248796, 32406909]; OCEL1 [PMID 12928150, 19248796, 32406909]; OCIAD2 [PMID 12928150, 19248796, 32406909]; OGDH [PMID 12928150, 19248796, 32406909]; OLA1 [PMID 12928150, 19248796, 32406909]; OPA1 [PMID 12928150, 19248796, 32406909]; OPHN1 [PMID 12928150, 19248796, 32406909]; ORC6 [PMID 12928150, 19248796, 32406909]; OSBPL10 [PMID 12928150, 19248796, 32406909]; OSBPL8 [PMID 12928150, 19248796, 32406909]; OSGEP [PMID 12928150, 19248796, 32406909]; OSGEPL1 [PMID 12928150, 19248796, 32406909]; OST4 [PMID 12928150, 19248796, 32406909]; OTUD7B [PMID 12928150, 19248796, 32406909]; OXNAD1 [PMID 12928150, 19248796, 32406909]; OXSR1 [PMID 12928150, 19248796, 32406909]; P4HA1 [PMID 12928150, 19248796, 32406909].
PNP changes the state of PA2G4 [PMID 12928150, 19248796, 32406909]; PACC1 [PMID 12928150, 19248796, 32406909]; PACS1 [PMID 12928150, 19248796, 32406909]; PADI2 [PMID 12928150, 19248796, 32406909]; PAICS [PMID 12928150, 19248796, 32406909]; PALM2AKAP2 [PMID 12928150, 19248796, 32406909]; PALS1 [PMID 12928150, 19248796, 32406909]; PAPOLG [PMID 12928150, 19248796, 32406909]; PAPSS1 [PMID 12928150, 19248796, 32406909]; PAPSS2 [PMID 12928150, 19248796, 32406909]; PARD3 [PMID 12928150, 19248796, 32406909]; PARK7 [PMID 12928150, 19248796, 32406909]; PARP1 [PMID 12928150, 19248796, 20083129, 22260869, 22387748, 23396362 and 1 more]; PARP4 [PMID 12928150, 19248796, 32406909]; PARP9 [PMID 12928150, 19248796, 32406909]; PARPBP [PMID 12928150, 19248796, 32406909]; PAX6 [PMID 12928150, 19248796, 32406909]; PBDC1 [PMID 12928150, 19248796, 32406909]; PC [PMID 12928150, 19248796, 32406909]; PCBD1 [PMID 12928150, 19248796, 32406909]; PCBP1 [PMID 12928150, 19248796, 32406909]; PCBP2 [PMID 12928150, 19248796, 32406909]; PCCA [PMID 12928150, 19248796, 32406909]; PCCB [PMID 12928150, 19248796, 32406909]; PCDH10 [PMID 12928150, 19248796, 32406909].
PNP changes the state of PCGF1 [PMID 12928150, 19248796, 32406909]; PCGF3 [PMID 12928150, 19248796, 32406909]; PCK2 [PMID 12928150, 19248796, 32406909]; PCLAF [PMID 12928150, 19248796, 32406909]; PCM1 [PMID 12928150, 19248796, 32406909]; PCMT1 [PMID 12928150, 19248796, 32406909]; PCNA [PMID 12928150, 19248796, 32406909]; PCNP [PMID 12928150, 19248796, 32406909]; PCNT [PMID 12928150, 19248796, 32406909]; PCNX1 [PMID 12928150, 19248796, 32406909]; PDCD10 [PMID 12928150, 19248796, 32406909]; PDCD4 [PMID 12928150, 19248796, 32406909]; PDCD5 [PMID 12928150, 19248796, 32406909]; PDCD6 [PMID 12928150, 19248796, 32406909]; PDHA1 [PMID 12928150, 19248796, 32406909]; PDHB [PMID 12928150, 19248796, 32406909]; PDHX [PMID 12928150, 19248796, 32406909]; PDIA4 [PMID 12928150, 19248796, 32406909]; PDPK1 [PMID 12928150, 19248796, 32406909]; PDPR [PMID 12928150, 19248796, 32406909]; PDS5A [PMID 12928150, 19248796, 32406909]; PDSS2 [PMID 12928150, 19248796, 32406909]; PDZD2 [PMID 12928150, 19248796, 32406909]; PDZD8 [PMID 12928150, 19248796, 32406909]; PEAR1 [PMID 12928150, 19248796, 32406909].
PNP changes the state of PEBP1 [PMID 12928150, 19248796, 32406909]; PECAM1 [PMID 12928150, 19248796, 32406909]; PEMT [PMID 12928150, 19248796, 32406909]; PER3 [PMID 12928150, 19248796, 32406909]; PERP [PMID 12928150, 19248796, 32406909]; PEX5L [PMID 12928150, 19248796, 32406909]; PFAS [PMID 12928150, 19248796, 32406909]; PFDN2 [PMID 12928150, 19248796, 32406909]; PFDN4 [PMID 12928150, 19248796, 32406909]; PFDN5 [PMID 12928150, 19248796, 32406909]; PFDN6 [PMID 12928150, 19248796, 32406909]; PFKFB2 [PMID 12928150, 19248796, 32406909]; PFN1 [PMID 12928150, 19248796, 32406909]; PGK1 [PMID 12928150, 19248796, 32406909]; PGRMC1 [PMID 12928150, 19248796, 32406909]; PHACTR2 [PMID 12928150, 19248796, 32406909]; PHACTR4 [PMID 12928150, 19248796, 32406909]; PHAX [PMID 12928150, 19248796, 32406909]; PHB1 [PMID 12928150, 19248796, 32406909]; PHB2 [PMID 12928150, 19248796, 32406909]; PHC3 [PMID 12928150, 19248796, 32406909]; PHF19 [PMID 12928150, 19248796, 32406909]; PHF2 [PMID 12928150, 19248796, 32406909]; PHF20 [PMID 12928150, 19248796, 32406909]; PHF3 [PMID 12928150, 19248796, 32406909].
PNP changes the state of PHF6 [PMID 12928150, 19248796, 32406909]; PHF8 [PMID 12928150, 19248796, 32406909]; PHGDH [PMID 12928150, 19248796, 32406909]; PHIP [PMID 12928150, 19248796, 32406909]; PHKB [PMID 12928150, 19248796, 32406909]; PHLDB3 [PMID 12928150, 19248796, 32406909]; PHLPP1 [PMID 12928150, 19248796, 32406909]; PHLPP2 [PMID 12928150, 19248796, 32406909]; PHTF2 [PMID 12928150, 19248796, 32406909]; PI15 [PMID 12928150, 19248796, 32406909]; PI4KA [PMID 12928150, 19248796, 32406909]; PIAS1 [PMID 12928150, 19248796, 32406909]; PIEZO1 [PMID 12928150, 19248796, 32406909]; PIGP [PMID 12928150, 19248796, 32406909]; PIGY [PMID 12928150, 19248796, 32406909]; PIH1D1 [PMID 12928150, 19248796, 32406909]; PIK3C2A [PMID 12928150, 19248796, 32406909]; PIK3CB [PMID 12928150, 19248796, 32406909]; PIK3R1 [PMID 12928150, 19248796, 32406909]; PIKFYVE [PMID 12928150, 19248796, 32406909]; PIMREG [PMID 12928150, 19248796, 32406909]; PIN1 [PMID 12928150, 19248796, 32406909]; PIR [PMID 12928150, 19248796, 32406909]; PITPNM1 [PMID 12928150, 19248796, 32406909]; PJA2 [PMID 12928150, 19248796, 32406909].
PNP changes the state of PKD1 [PMID 12928150, 19248796, 32406909]; PKD1P1 [PMID 12928150, 19248796, 32406909]; PKIG [PMID 12928150, 19248796, 32406909]; PKM [PMID 12928150, 19248796, 32406909]; PKN2 [PMID 12928150, 19248796, 32406909]; PLA2G4A [PMID 12928150, 19248796, 32406909]; PLA2G4C [PMID 12928150, 19248796, 32406909]; PLAAT2 [PMID 12928150, 19248796, 32406909]; PLAAT3 [PMID 12928150, 19248796, 32406909]; PLAAT4 [PMID 12928150, 19248796, 32406909]; PLAT [PMID 12928150, 19248796, 33451022]; PLAUR [PMID 12928150, 19248796, 32406909]; PLB1 [PMID 12928150, 19248796, 32406909]; PLCB1 [PMID 12928150, 19248796, 32406909]; PLCB3 [PMID 12928150, 19248796, 32406909]; PLCB4 [PMID 12928150, 19248796, 32406909]; PLCD1 [PMID 12928150, 19248796, 32406909]; PLCG2 [PMID 12928150, 19248796, 32406909]; PLCH2 [PMID 12928150, 19248796, 32406909]; PLCXD3 [PMID 12928150, 19248796, 32406909]; PLD2 [PMID 12928150, 19248796, 32406909]; PLEC [PMID 12928150, 19248796, 32406909]; PLEKHA5 [PMID 12928150, 19248796, 32406909]; PLEKHA6 [PMID 12928150, 19248796, 32406909]; PLEKHF1 [PMID 12928150, 19248796, 32406909].
PNP changes the state of PLEKHM3 [PMID 12928150, 19248796, 32406909]; PLK1 [PMID 12928150, 19248796, 32406909]; PLPPR5 [PMID 12928150, 19248796, 32406909]; PLS3 [PMID 12928150, 19248796, 32406909]; PLSCR4 [PMID 12928150, 19248796, 32406909]; PLXNA3 [PMID 12928150, 19248796, 32406909]; PLXNB1 [PMID 12928150, 19248796, 32406909]; PLXND1 [PMID 12928150, 19248796, 32406909]; PMFBP1 [PMID 12928150, 19248796, 32406909]; PML [PMID 12928150, 19248796, 28125064]; PMS2CL [PMID 12928150, 19248796, 32406909]; PNO1 [PMID 12928150, 19248796, 32406909]; PNPLA6 [PMID 12928150, 19248796, 32406909]; POC1A [PMID 12928150, 19248796, 32406909]; POC5 [PMID 12928150, 19248796, 32406909]; PODXL [PMID 12928150, 19248796, 32406909]; POGK [PMID 12928150, 19248796, 32406909]; POGZ [PMID 12928150, 19248796, 32406909]; POLA1 [PMID 12928150, 19248796, 32406909]; POLB [PMID 12928150, 19248796, 32406909]; POLD3 [PMID 12928150, 19248796, 32406909]; POLD4 [PMID 12928150, 19248796, 32406909]; POLE [PMID 12928150, 19248796, 32406909]; POLE2 [PMID 12928150, 19248796, 32406909]; POLE4 [PMID 12928150, 19248796, 32406909].
PNP changes the state of POLG [PMID 12928150, 19248796, 32406909]; POLQ [PMID 12928150, 19248796, 32406909]; POLR1F [PMID 12928150, 19248796, 32406909]; POLR1H [PMID 12928150, 19248796, 32406909]; POLR2F [PMID 12928150, 19248796, 32406909]; POLR2G [PMID 12928150, 19248796, 32406909]; POLR2K [PMID 12928150, 19248796, 32406909]; POLR2L [PMID 12928150, 19248796, 32406909]; POLR3A [PMID 12928150, 19248796, 32406909]; POMP [PMID 12928150, 19248796, 32406909]; POP5 [PMID 12928150, 19248796, 32406909]; POP7 [PMID 12928150, 19248796, 32406909]; POPDC3 [PMID 12928150, 19248796, 32406909]; POU2F1 [PMID 12928150, 19248796, 32406909]; PPA1 [PMID 12928150, 19248796, 32406909]; PPARA [PMID 12928150, 19248796, 32406909]; PPCDC [PMID 12928150, 19248796, 32406909]; PPDPF [PMID 12928150, 19248796, 32406909]; PPFIA1 [PMID 12928150, 19248796, 32406909]; PPFIA4 [PMID 12928150, 19248796, 32406909]; PPFIBP1 [PMID 12928150, 19248796, 32406909]; PPHLN1 [PMID 12928150, 19248796, 32406909]; PPIA [PMID 12928150, 19248796, 32406909]; PPIB [PMID 12928150, 19248796, 32406909]; PPIP5K2 [PMID 12928150, 19248796, 32406909].
PNP changes the state of PPL [PMID 12928150, 19248796, 32406909]; PPM1H [PMID 12928150, 19248796, 32406909]; PPP1R12C [PMID 12928150, 19248796, 32406909]; PPP1R13B [PMID 12928150, 19248796, 32406909]; PPP1R14B [PMID 12928150, 19248796, 32406909]; PPP1R15A [PMID 12928150, 19248796, 29109149, 32406909]; PPP1R7 [PMID 12928150, 19248796, 32406909]; PPP1R8 [PMID 12928150, 19248796, 32406909]; PPP2CA [PMID 12928150, 19248796, 32406909]; PPP2R2A [PMID 12928150, 19248796, 32406909]; PPP2R3A [PMID 12928150, 19248796, 32406909]; PPP2R5A [PMID 12928150, 19248796, 32406909]; PPP2R5C [PMID 12928150, 19248796, 32406909]; PPP2R5E [PMID 12928150, 19248796, 32406909]; PPP4R1 [PMID 12928150, 19248796, 32406909]; PPP4R1L [PMID 12928150, 19248796, 32406909]; PPP4R2 [PMID 12928150, 19248796, 32406909]; PPP4R3A [PMID 12928150, 19248796, 32406909]; PPP6C [PMID 12928150, 19248796, 32406909]; PPP6R3 [PMID 12928150, 19248796, 32406909]; PPTC7 [PMID 12928150, 19248796, 32406909]; PPWD1 [PMID 12928150, 19248796, 32406909]; PRAC1 [PMID 12928150, 19248796, 32406909]; PRADC1 [PMID 12928150, 19248796, 32406909]; PRC1 [PMID 12928150, 19248796, 32406909].
PNP changes the state of PRCP [PMID 12928150, 19248796, 32406909]; PRDX1 [PMID 12928150, 19248796, 32406909]; PRDX2 [PMID 12928150, 19248796, 32406909]; PRDX3 [PMID 12928150, 19248796, 32406909]; PRDX4 [PMID 12928150, 19248796, 32406909]; PRDX5 [PMID 12928150, 19248796, 32406909]; PRELID1 [PMID 12928150, 19248796, 32406909]; PRELID2 [PMID 12928150, 19248796, 32406909]; PREP [PMID 12928150, 19248796, 32406909]; PRICKLE4 [PMID 12928150, 19248796, 32406909]; PRKAA1 [PMID 12928150, 19248796, 32406909]; PRKAG1 [PMID 12928150, 19248796, 32406909]; PRKCI [PMID 12928150, 19248796, 32406909]; PRKDC [PMID 12928150, 19248796, 32406909]; PRMT3 [PMID 12928150, 19248796, 32406909]; PRNP [PMID 12928150, 19248796, 32406909]; PROCR [PMID 12928150, 19248796, 32406909]; PRP4K [PMID 12928150, 19248796, 32406909]; PRPF19 [PMID 12928150, 19248796, 32406909]; PRPF8 [PMID 12928150, 19248796, 32406909]; PRPS2 [PMID 12928150, 19248796, 32406909]; PRPSAP1 [PMID 12928150, 19248796, 32406909]; PRR13 [PMID 12928150, 19248796, 32406909]; PRR16 [PMID 12928150, 19248796, 32406909]; PRRC2B [PMID 12928150, 19248796, 32406909].
PNP changes the state of PRTFDC1 [PMID 12928150, 19248796, 32406909]; PSD3 [PMID 12928150, 19248796, 32406909]; PSENEN [PMID 12928150, 19248796, 32406909]; PSMA1 [PMID 12928150, 19248796, 19349280, 32406909]; PSMA2 [PMID 12928150, 19248796, 32406909]; PSMA3 [PMID 12928150, 19248796, 32406909]; PSMA4 [PMID 12928150, 19248796, 32406909]; PSMA5 [PMID 12928150, 19248796, 32406909]; PSMA6 [PMID 12928150, 19248796, 32406909]; PSMB1 [PMID 12928150, 19248796, 32406909]; PSMB10 [PMID 12928150, 19248796, 32406909]; PSMB2 [PMID 12928150, 19248796, 32406909]; PSMB3 [PMID 12928150, 19248796, 32406909]; PSMB4 [PMID 12928150, 19248796, 32406909]; PSMB5 [PMID 12928150, 19248796, 32406909]; PSMB6 [PMID 12928150, 19248796, 32406909]; PSMB9 [PMID 12928150, 19248796, 32406909]; PSMC2 [PMID 12928150, 19248796, 32406909]; PSMC4 [PMID 12928150, 19248796, 32406909]; PSMD10 [PMID 12928150, 19248796, 32406909]; PSMD11 [PMID 12928150, 19248796, 32406909]; PSMD13 [PMID 12928150, 19248796, 32406909]; PSMD6 [PMID 12928150, 19248796, 32406909]; PSMD8 [PMID 12928150, 19248796, 32406909]; PSMD9 [PMID 12928150, 19248796, 32406909].
PNP changes the state of PSME1 [PMID 12928150, 19248796, 32406909]; PSME3 [PMID 12928150, 19248796, 32406909]; PSME3IP1 [PMID 12928150, 19248796, 32406909]; PSME4 [PMID 12928150, 19248796, 32406909]; PSRC1 [PMID 12928150, 19248796, 32406909]; PSTK [PMID 12928150, 19248796, 32406909]; PTGES3 [PMID 12928150, 19248796, 32406909]; PTGR1 [PMID 12928150, 19248796, 32406909]; PTK2 [PMID 9766529, 12928150, 17520061, 18226606, 18316066, 19248796 and 4 more]; PTPN11 [PMID 12928150, 19248796, 32406909]; PTPN13 [PMID 12928150, 19248796, 32406909]; PTPN14 [PMID 12928150, 19248796, 32406909]; PTPN21 [PMID 12928150, 19248796, 32406909]; PTPRF [PMID 12928150, 19248796, 32406909]; PTPRK [PMID 12928150, 19248796, 32406909]; PTPRM [PMID 12928150, 19248796, 32406909]; PTTG1 [PMID 12928150, 19248796, 32406909]; PUF60 [PMID 12928150, 19248796, 32406909]; PUM2 [PMID 12928150, 19248796, 32406909]; PVT1 [PMID 12928150, 19248796, 32406909]; PXK [PMID 12928150, 19248796, 32406909]; PXMP2 [PMID 12928150, 19248796, 32406909]; PYM1 [PMID 12928150, 19248796, 32406909]; QKI [PMID 12928150, 19248796, 32406909]; R3HDM1 [PMID 12928150, 19248796, 32406909].
PNP changes the state of RAB27B [PMID 12928150, 19248796, 32406909]; RAB30 [PMID 12928150, 19248796, 32406909]; RAB32 [PMID 12928150, 19248796, 32406909]; RAB3D [PMID 12928150, 19248796, 32406909]; RAB3GAP1 [PMID 12928150, 19248796, 32406909]; RAB4A [PMID 12928150, 19248796, 32406909]; RAB6A [PMID 12928150, 19248796, 32406909]; RABGAP1 [PMID 12928150, 19248796, 32406909]; RAC2 [PMID 12928150, 19248796, 32406909]; RACGAP1 [PMID 12928150, 19248796, 32406909]; RACK1 [PMID 12928150, 19248796, 32406909]; RAD21 [PMID 12928150, 19248796, 32406909]; RAD51C [PMID 12928150, 19248796, 32406909]; RAD52 [PMID 12928150, 19248796, 32406909]; RAE1 [PMID 12928150, 19248796, 32406909]; RALGAPA1 [PMID 12928150, 19248796, 32406909]; RALGAPB [PMID 12928150, 19248796, 32406909]; RAN [PMID 12928150, 19248796, 32406909]; RANGRF [PMID 12928150, 19248796, 32406909]; RAP1A [PMID 12928150, 19248796, 32406909]; RAP1GDS1 [PMID 12928150, 19248796, 32406909]; RAP2B [PMID 12928150, 19248796, 32406909]; RAPGEF1 [PMID 12928150, 19248796, 32406909]; RAPGEF2 [PMID 12928150, 19248796, 32406909]; RAPH1 [PMID 12928150, 19248796, 32406909].
PNP changes the state of RARS1 [PMID 12928150, 19248796, 32406909]; RASA1 [PMID 12928150, 19248796, 32406909]; RASSF2 [PMID 12928150, 19248796, 32406909]; RASSF8 [PMID 12928150, 19248796, 32406909]; RBFOX2 [PMID 12928150, 19248796, 32406909]; RBIS [PMID 12928150, 19248796, 32406909]; RBL2 [PMID 12928150, 19248796, 32406909]; RBM24 [PMID 12928150, 19248796, 32406909]; RBM27 [PMID 12928150, 19248796, 32406909]; RBM33 [PMID 12928150, 19248796, 32406909]; RBM38 [PMID 12928150, 19248796, 32406909]; RBM39 [PMID 12928150, 19248796, 32406909]; RBM43 [PMID 12928150, 19248796, 32406909]; RBM45 [PMID 12928150, 19248796, 32406909]; RBMX [PMID 12928150, 19248796, 32406909]; RBP7 [PMID 12928150, 19248796, 32406909]; RBX1 [PMID 12928150, 19248796, 32406909]; RC3H1 [PMID 12928150, 19248796, 32406909]; RCAN1 [PMID 12928150, 19248796, 32406909]; RCN1 [PMID 12928150, 19248796, 32406909]; RCOR1 [PMID 12928150, 19248796, 32406909]; RECQL [PMID 12928150, 19248796, 32406909]; RELA [PMID 12928150, 19248796, 20199942, 22387281]; RELB [PMID 12928150, 18418899, 19248796]; RELCH [PMID 12928150, 19248796, 32406909].
PNP changes the state of RELN [PMID 12928150, 19248796, 32406909]; REPS2 [PMID 12928150, 19248796, 32406909]; RERE [PMID 12928150, 19248796, 32406909]; RESF1 [PMID 12928150, 19248796, 32406909]; REV3L [PMID 12928150, 19248796, 32406909]; REXO2 [PMID 12928150, 19248796, 32406909]; RFC5 [PMID 12928150, 19248796, 32406909]; RFWD3 [PMID 12928150, 19248796, 32406909]; RFX7 [PMID 12928150, 19248796, 32406909]; RGL1 [PMID 12928150, 19248796, 32406909]; RGS20 [PMID 12928150, 19248796, 32406909]; RGS5 [PMID 12928150, 19248796, 32406909]; RHBDD1 [PMID 12928150, 19248796, 32406909]; RHBDL1 [PMID 12928150, 19248796, 32406909]; RHEB [PMID 12928150, 19248796, 32406909]; RHOA [PMID 12928150, 19248796, 32406909]; RHOB [PMID 12928150, 19248796, 32406909]; RHOG [PMID 12928150, 19248796, 32406909]; RICTOR [PMID 12928150, 19248796, 32406909]; RIDA [PMID 12928150, 19248796, 32406909]; RIF1 [PMID 12928150, 19248796, 32406909]; RLF [PMID 12928150, 19248796, 32406909]; RMRP [PMID 12928150, 19248796, 32406909]; RNASEH2A [PMID 12928150, 19248796, 32406909]; RNF111 [PMID 12928150, 19248796, 32406909].
PNP changes the state of RNF14 [PMID 12928150, 19248796, 32406909]; RNF141 [PMID 12928150, 19248796, 32406909]; RNF144A [PMID 12928150, 19248796, 32406909]; RNF144B [PMID 12928150, 19248796, 32406909]; RNF149 [PMID 12928150, 19248796, 32406909]; RNF181 [PMID 12928150, 19248796, 32406909]; RNF19A [PMID 12928150, 19248796, 32406909]; RNF19B [PMID 12928150, 19248796, 32406909]; RNF213 [PMID 12928150, 19248796, 32406909]; RNF7 [PMID 12928150, 19248796, 32406909]; RNGTT [PMID 12928150, 19248796, 32406909]; ROBO4 [PMID 12928150, 19248796, 32406909]; ROCK2 [PMID 12928150, 19248796, 32406909]; ROMO1 [PMID 12928150, 19248796, 32406909]; RORB [PMID 12928150, 19248796, 32406909]; RP2 [PMID 12928150, 19248796, 32406909]; RPA2 [PMID 12928150, 19248796, 32406909]; RPF2 [PMID 12928150, 19248796, 32406909]; RPL10 [PMID 12928150, 19248796, 32406909]; RPL10A [PMID 12928150, 19248796, 32406909]; RPL11 [PMID 12928150, 19248796, 32406909]; RPL12 [PMID 12928150, 19248796, 32406909]; RPL13 [PMID 12928150, 19248796, 32406909]; RPL13AP5 [PMID 12928150, 19248796, 32406909]; RPL14 [PMID 12928150, 19248796, 32406909].
PNP changes the state of RPL15 [PMID 12928150, 19248796, 32406909]; RPL17 [PMID 12928150, 19248796, 32406909]; RPL18 [PMID 12928150, 19248796, 32406909]; RPL18A [PMID 12928150, 19248796, 32406909]; RPL19 [PMID 12928150, 19248796, 32406909]; RPL22 [PMID 12928150, 19248796, 32406909]; RPL22L1 [PMID 12928150, 19248796, 32406909]; RPL23 [PMID 12928150, 19248796, 32406909]; RPL23A [PMID 12928150, 19248796, 32406909]; RPL24 [PMID 12928150, 19248796, 32406909]; RPL26 [PMID 12928150, 19248796, 32406909]; RPL26L1 [PMID 12928150, 19248796, 32406909]; RPL27 [PMID 12928150, 19248796, 32406909]; RPL27A [PMID 12928150, 19248796, 32406909]; RPL28 [PMID 12928150, 19248796, 32406909]; RPL29 [PMID 12928150, 19248796, 32406909]; RPL30 [PMID 12928150, 19248796, 32406909]; RPL31 [PMID 12928150, 19248796, 32406909]; RPL32 [PMID 12928150, 19248796, 32406909]; RPL34 [PMID 12928150, 19248796, 32406909]; RPL35 [PMID 12928150, 19248796, 32406909]; RPL35A [PMID 12928150, 19248796, 32406909]; RPL36 [PMID 12928150, 19248796, 32406909]; RPL36A [PMID 12928150, 19248796, 32406909]; RPL36AL [PMID 12928150, 19248796, 32406909].
PNP changes the state of RPL37 [PMID 12928150, 19248796, 32406909]; RPL37A [PMID 12928150, 19248796, 32406909]; RPL38 [PMID 12928150, 19248796, 32406909]; RPL39 [PMID 12928150, 19248796, 32406909]; RPL39L [PMID 12928150, 19248796, 32406909]; RPL4 [PMID 12928150, 19248796, 32406909]; RPL41 [PMID 12928150, 19248796, 32406909]; RPL5 [PMID 12928150, 19248796, 32406909]; RPL6 [PMID 12928150, 19248796, 32406909]; RPL7 [PMID 12928150, 19248796, 32406909]; RPL7A [PMID 12928150, 19248796, 32406909]; RPL8 [PMID 12928150, 19248796, 32406909]; RPL9 [PMID 12928150, 19248796, 32406909]; RPL9P7 [PMID 12928150, 19248796, 32406909]; RPL9P8 [PMID 12928150, 19248796, 32406909]; RPLP0 [PMID 12928150, 19248796, 32406909]; RPLP1 [PMID 12928150, 19248796, 32406909]; RPLP2 [PMID 12928150, 19248796, 32406909]; RPPH1 [PMID 12928150, 19248796, 32406909]; RPS10 [PMID 12928150, 19248796, 32406909]; RPS11 [PMID 12928150, 19248796, 32406909]; RPS12 [PMID 12928150, 19248796, 32406909]; RPS13 [PMID 12928150, 19248796, 32406909]; RPS14 [PMID 12928150, 19248796, 32406909]; RPS15 [PMID 12928150, 19248796, 32406909].
PNP changes the state of RPS15A [PMID 12928150, 19248796, 32406909]; RPS16 [PMID 12928150, 19248796, 32406909]; RPS18 [PMID 12928150, 19248796, 32406909]; RPS19 [PMID 12928150, 19248796, 32406909]; RPS19BP1 [PMID 12928150, 19248796, 32406909]; RPS2 [PMID 12928150, 19248796, 32406909]; RPS20 [PMID 12928150, 19248796, 32406909]; RPS21 [PMID 12928150, 19248796, 32406909]; RPS23 [PMID 12928150, 19248796, 32406909]; RPS24 [PMID 12928150, 19248796, 32406909]; RPS25 [PMID 12928150, 19248796, 32406909]; RPS26 [PMID 12928150, 19248796, 32406909]; RPS27 [PMID 12928150, 19248796, 32406909]; RPS27A [PMID 12928150, 19248796, 32406909]; RPS27L [PMID 12928150, 19248796, 32406909]; RPS28 [PMID 12928150, 19248796, 32406909]; RPS29 [PMID 12928150, 19248796, 32406909]; RPS3 [PMID 12928150, 19248796, 32406909]; RPS3A [PMID 12928150, 19248796, 32406909]; RPS4X [PMID 12928150, 19248796, 32406909]; RPS5 [PMID 12928150, 19248796, 32406909]; RPS6 [PMID 12928150, 19248796, 32406909]; RPS6KA3 [PMID 12928150, 19248796, 32406909]; RPS6KC1 [PMID 12928150, 19248796, 32406909]; RPS7 [PMID 12928150, 19248796, 32406909].
PNP changes the state of RPS8 [PMID 12928150, 19248796, 32406909]; RPS9 [PMID 12928150, 19248796, 32406909]; RPSA [PMID 12928150, 19248796, 32406909]; RPSA2 [PMID 12928150, 19248796, 32406909]; RRAS2 [PMID 12928150, 19248796, 32406909]; RRBP1 [PMID 12928150, 19248796, 32406909]; RREB1 [PMID 12928150, 19248796, 32406909]; RRM1 [PMID 12928150, 19248796, 32406909]; RRM2B [PMID 12928150, 19248796, 32406909]; RRN3 [PMID 12928150, 19248796, 32406909]; RRP15 [PMID 12928150, 19248796, 32406909]; RSL24D1 [PMID 12928150, 19248796, 32406909]; RTCB [PMID 12928150, 19248796, 32406909]; RTF2 [PMID 12928150, 19248796, 32406909]; RTN3 [PMID 12928150, 19248796, 32406909]; RTN4 [PMID 12928150, 19248796, 32406909]; RTN4IP1 [PMID 12928150, 19248796, 32406909]; RTP4 [PMID 12928150, 19248796, 32406909]; RTRAF [PMID 12928150, 19248796, 32406909]; RUVBL1 [PMID 12928150, 19248796, 32406909]; RUVBL2 [PMID 12928150, 19248796, 32406909]; RWDD2B [PMID 12928150, 19248796, 32406909]; S100A10 [PMID 12928150, 19248796, 32406909]; S100A11 [PMID 12928150, 19248796, 32406909]; S100A6 [PMID 12928150, 19248796, 32406909].
PNP changes the state of S100P [PMID 12928150, 19248796, 32406909]; SAC3D1 [PMID 12928150, 19248796, 32406909]; SACM1L [PMID 12928150, 19248796, 32406909]; SAMD9 [PMID 12928150, 19248796, 32406909]; SAP18 [PMID 12928150, 19248796, 32406909]; SAP30 [PMID 12928150, 19248796, 32406909]; SAPCD2 [PMID 12928150, 19248796, 32406909]; SAR1A [PMID 12928150, 19248796, 32406909]; SART3 [PMID 12928150, 19248796, 32406909]; SASH1 [PMID 12928150, 19248796, 32406909]; SASS6 [PMID 12928150, 19248796, 32406909]; SATB2 [PMID 12928150, 19248796, 32406909]; SBDSP1 [PMID 12928150, 19248796, 32406909]; SBNO2 [PMID 12928150, 19248796, 32406909]; SCAI [PMID 12928150, 19248796, 32406909]; SCAND1 [PMID 12928150, 19248796, 32406909]; SCN8A [PMID 12928150, 19248796, 32406909]; SCRIB [PMID 12928150, 19248796, 32406909]; SCRN1 [PMID 12928150, 19248796, 32406909]; SCYL1 [PMID 12928150, 19248796, 32406909]; SDCBP [PMID 12928150, 19248796, 32406909]; SDF2L1 [PMID 12928150, 19248796, 32406909]; SDHAF3 [PMID 12928150, 19248796, 32406909]; SDHAP1 [PMID 12928150, 19248796, 32406909]; SDHD [PMID 12928150, 19248796, 32406909].